probable Resistance-Nodulation-Cell Division (RND) efflux transporter probable RND efflux transporter (PA1436)

Organism: Pseudomonas aeruginosa PAO1
Location: Cytoplasmic Membrane
General function: transport
Specific function: transporter activity